A biochemical reaction

Equation:
L-Glutamate + Ammonia + CO2 <=> N-Carbamyl-L-glutamate + H2O

Compounds:
  H2O (C00001, H2O)
  CO2 (C00011, CO2)
  Ammonia (C00014, NH3)
  L-Glutamate (C00025, C5H9NO4)
  N-Carbamyl-L-glutamate (C05829, C6H10N2O5)

Substrate-product pairs:
  L-Glutamate / N-Carbamyl-L-glutamate (RC00064)

Pathways:
  Histidine metabolism (map00340)

The reaction described above: N-carbamyl-L-glutamate amidohydrolase
KEGG reaction R00254

Enzymes:
  N-carbamoyl-L-amino-acid hydrolase (EC 3.5.1.87)
